RPL24B (SGD:S000003380)
Organism: Saccharomyces cerevisiae S288C
Type: Gene Ontology causal activity model

Annotated activities:
- RPL24B has RNA binding [PMID 6337137]
Other statements:
- RPL24B (part of cytosolic large ribosomal subunit) [PMID 11983894]